# ABCA1-SPTLC1 complex

Organism: Homo sapiens
Source: CORUM
Cell line: THP-1 macrophages
Purification: coimmunoprecipitation
Reference: PMID 18484747

The physical interaction of ABCA1 and SPTLC1 results in reduction of ABCA1 activity and that inhibition of this interaction produces enhanced cholesterol efflux.

Subunits (2):
- SPTLC1 (serine palmitoyltransferase long chain base subunit 1): Serine palmitoyltransferase 1
- ABCA1 (ATP binding cassette subfamily A member 1): Phospholipid-transporting ATPase ABCA1

Functions: cholesterol efflux
